GJB1: innate immunity interactions
Curated in InnateDB. Organism: Homo sapiens.

APP physically associates with GJB1 (physical association). protein array, PMID 21832049